Reaction: UDP-D-glucose + 4-Hydroxybenzoate <-> UDP + 4-(beta-D-glucosyloxy)benzoate (SABIO-RK)